Kinase or kinase group: Fyn (FYN proto-oncogene, Src family tyrosine kinase)
Species: Homo sapiens
Database: Phospho.ELM

Substrates and sites (19):
- ITPR1 (inositol 1,4,5-trisphosphate receptor type 1): Y353 RLRNAQEKMVYSLVSVPEGND; PMID 14761954
- SKAP1 (src kinase associated phosphoprotein 1): Y219 LKDLSSLTIPYEEDEEEEEKE; Y232 DEEEEEKEETYDDIDGFDSPS; PMID 11909961
- CD79A (CD79a molecule): Y199 EGLNLDDCSMYEDISRGLQGT; PMID 9531288
- FCGR2A (Fc gamma receptor IIa): Y281 KRQLEETNNDYETADGGYMTL; Y288 NNDYETADGGYMTLNPRAPTD; Y304 RAPTDDDKNIYLTLPPNDHVN; PMID 8756631
- MAP2 (microtubule associated protein 2): Y67 AFGEHGSQGTYSNTKENGING; PMID 15536091
- SLAMF1 (signaling lymphocytic activation molecule family member 1): Y281 TTVEKKSLTIYAQVQKPGPLQ; Y307 FPAQDPCTTIYVAATEPVPES; Y327 SVQETNSITVYASVTLPES; PMID 11806999
- SNCA (synuclein alpha): Y125
- CAV1 (caveolin 1): Y14 GKYVDSEGHLYTVPIREQGNI; PMID 12921535
- FYB1 (FYN binding protein 1): Y595 SRPIEDDQEVYDDVAEQDDIS; Y651 PKQLDMGDEVYDDVDTSDFPV; PMID 10570256, 10409671
- GRB10 (growth factor receptor bound protein 10): Y67 NDMNASLESLYSACSMQSDTV; PMID 10871840
- CD79B (CD79b molecule): Y196 SKAGMEEDHTYEGLDIDQTAT; Y207 EGLDIDQTATYEDIVTLRTGE; PMID 9531288
- TGFB1I1 (transforming growth factor beta 1 induced transcript 1): Y60 SGASGDKDHLYSTVCKPRSPK; PMID 10838081
- FYN (FYN proto-oncogene, Src family tyrosine kinase): Y28 RDGSLNQSSGYRYGTDPTPQH; Y30 GSLNQSSGYRYGTDPTPQHYP; Y39 RYGTDPTPQHYPSFGVTSIPN; Y420 GLARLIEDNEYTARQGAKFPI; PMID 9425276, 1985196
- ITCH (itchy E3 ubiquitin protein ligase): Y420 AMQQFNQRFIYGNQDLFATSQ; PMID 16387660
- PLCG2 (phospholipase C gamma 2): Y743 YPVTPELLERYNMERDINSLY; PMID 12181444
- NMT1 (N-myristoyltransferase 1): Y180 KELYTLLNENYVEDDDNMFRF; PMID 11594778
- CTNNB1 (catenin beta 1): Y142 LKHAVVNLINYQDDAELATRA; PMID 12640114
- CD247 (CD247 molecule): Y111 QRRKNPQEGLYNELQKDKMAE; Y123 ELQKDKMAEAYSEIGMKGERR; PMID 8578591
- CBL (Cbl proto-oncogene): Y700 EQCEGEEDTEYMTPSSRPLRP; Y731 DCDQQIDSCTYEAMYNIQSQA; Y774 PEESENEDDGYDVPKPPVPAV; PMID 9525940, 9890970
